narbonolide synthase
Rhea reaction RHEA:42844

Enzyme classification: EC 2.3.1.240, narbonolide synthase
Equation: 6 (S)-methylmalonyl-CoA + malonyl-CoA + 5 NADPH + 12 H(+) = narbonolide + 7 CO2 + 5 NADP(+) + 7 CoA + 2 H2O
Left side:
- 6 x (S)-methylmalonyl-CoA [(S)-methylmalonyl-CoA(5−)]: CHEBI:57327; formula C25H35N7O19P3S, charge -5; SMILES C[C@@H](C(=O)[O-])C(=O)SCCNC(=O)CCNC(=O)[C@H](O)C(C)(C)COP(=O)([O-])OP(=O)([O-])OC[C@H]1O[C@@H](n2cnc3c(N)ncnc32)[C@H](O)[C@@H]1OP(=O)([O-])[O-]
- malonyl-CoA [malonyl-CoA(5−)]: CHEBI:57384; formula C24H33N7O19P3S, charge -5; SMILES CC(C)(COP(=O)([O-])OP(=O)([O-])OC[C@H]1O[C@@H](n2cnc3c(N)ncnc32)[C@H](O)[C@@H]1OP(=O)([O-])[O-])[C@@H](O)C(=O)NCCC(=O)NCCSC(=O)CC(=O)[O-]
- 5 x NADPH [NADPH(4−)]: CHEBI:57783; formula C21H26N7O17P3, charge -4; SMILES NC(=O)C1=CN([C@@H]2O[C@H](COP(=O)([O-])OP(=O)([O-])OC[C@H]3O[C@@H](n4cnc5c(N)ncnc54)[C@H](OP(=O)([O-])[O-])[C@@H]3O)[C@@H](O)[C@H]2O)C=CC1
- 12 x H(+) [hydron]: CHEBI:15378; formula H, charge 1; SMILES [H+]
Right side:
- narbonolide: CHEBI:29650; formula C20H32O5, charge 0; SMILES CC[C@H]1OC(=O)[C@H](C)C(=O)[C@H](C)[C@@H](O)[C@@H](C)C[C@@H](C)C(=O)/C=C/[C@H]1C
- 7 x CO2 [carbon dioxide]: CHEBI:16526; formula CO2, charge 0; SMILES O=C=O
- 7 x CoA [coenzyme A(4−)]: CHEBI:57287; formula C21H32N7O16P3S, charge -4; SMILES CC(C)(COP(=O)([O-])OP(=O)([O-])OC[C@H]1O[C@@H](n2cnc3c(N)ncnc32)[C@H](O)[C@@H]1OP(=O)([O-])[O-])[C@@H](O)C(=O)NCCC(=O)NCCS
- 5 x NADP(+) [NADP(3−)]: CHEBI:58349; formula C21H25N7O17P3, charge -3; SMILES NC(=O)c1ccc[n+]([C@@H]2O[C@H](COP(=O)([O-])OP(=O)([O-])OC[C@H]3O[C@@H](n4cnc5c(N)ncnc54)[C@H](OP(=O)([O-])[O-])[C@@H]3O)[C@@H](O)[C@H]2O)c1
- 2 x H2O [water]: CHEBI:15377; formula H2O, charge 0; SMILES O
Reaction SMILES (left to right): C[C@@H](C(=O)[O-])C(=O)SCCNC(=O)CCNC(=O)[C@H](O)C(C)(C)COP(=O)([O-])OP(=O)([O-])OC[C@H]1O[C@@H](N2C=NC3=C2N=CN=C3N)[C@H](O)[C@@H]1OP(=O)([O-])[O-].C[C@@H](C(=O)[O-])C(=O)SCCNC(=O)CCNC(=O)[C@H](O)C(C)(C)COP(=O)([O-])OP(=O)([O-])OC[C@H]1O[C@@H](N2C=NC3=C2N=CN=C3N)[C@H](O)[C@@H]1OP(=O)([O-])[O-].C[C@@H](C(=O)[O-])C(=O)SCCNC(=O)CCNC(=O)[C@H](O)C(C)(C)COP(=O)([O-])OP(=O)([O-])OC[C@H]1O[C@@H](N2C=NC3=C2N=CN=C3N)[C@H](O)[C@@H]1OP(=O)([O-])[O-].C[C@@H](C(=O)[O-])C(=O)SCCNC(=O)CCNC(=O)[C@H](O)C(C)(C)COP(=O)([O-])OP(=O)([O-])OC[C@H]1O[C@@H](N2C=NC3=C2N=CN=C3N)[C@H](O)[C@@H]1OP(=O)([O-])[O-].C[C@@H](C(=O)[O-])C(=O)SCCNC(=O)CCNC(=O)[C@H](O)C(C)(C)COP(=O)([O-])OP(=O)([O-])OC[C@H]1O[C@@H](N2C=NC3=C2N=CN=C3N)[C@H](O)[C@@H]1OP(=O)([O-])[O-].C[C@@H](C(=O)[O-])C(=O)SCCNC(=O)CCNC(=O)[C@H](O)C(C)(C)COP(=O)([O-])OP(=O)([O-])OC[C@H]1O[C@@H](N2C=NC3=C2N=CN=C3N)[C@H](O)[C@@H]1OP(=O)([O-])[O-].CC(C)(COP(=O)([O-])OP(=O)([O-])OC[C@H]1O[C@@H](N2C=NC3=C2N=CN=C3N)[C@H](O)[C@@H]1OP(=O)([O-])[O-])[C@@H](O)C(=O)NCCC(=O)NCCSC(=O)CC(=O)[O-].NC(=O)C1=CN([C@@H]2O[C@H](COP(=O)([O-])OP(=O)([O-])OC[C@H]3O[C@@H](N4C=NC5=C4N=CN=C5N)[C@H](OP(=O)([O-])[O-])[C@@H]3O)[C@@H](O)[C@H]2O)C=CC1.NC(=O)C1=CN([C@@H]2O[C@H](COP(=O)([O-])OP(=O)([O-])OC[C@H]3O[C@@H](N4C=NC5=C4N=CN=C5N)[C@H](OP(=O)([O-])[O-])[C@@H]3O)[C@@H](O)[C@H]2O)C=CC1.NC(=O)C1=CN([C@@H]2O[C@H](COP(=O)([O-])OP(=O)([O-])OC[C@H]3O[C@@H](N4C=NC5=C4N=CN=C5N)[C@H](OP(=O)([O-])[O-])[C@@H]3O)[C@@H](O)[C@H]2O)C=CC1.NC(=O)C1=CN([C@@H]2O[C@H](COP(=O)([O-])OP(=O)([O-])OC[C@H]3O[C@@H](N4C=NC5=C4N=CN=C5N)[C@H](OP(=O)([O-])[O-])[C@@H]3O)[C@@H](O)[C@H]2O)C=CC1.NC(=O)C1=CN([C@@H]2O[C@H](COP(=O)([O-])OP(=O)([O-])OC[C@H]3O[C@@H](N4C=NC5=C4N=CN=C5N)[C@H](OP(=O)([O-])[O-])[C@@H]3O)[C@@H](O)[C@H]2O)C=CC1.[H+].[H+].[H+].[H+].[H+].[H+].[H+].[H+].[H+].[H+].[H+].[H+]>>CC[C@H]1OC(=O)[C@H](C)C(=O)[C@H](C)[C@@H](O)[C@@H](C)C[C@@H](C)C(=O)/C=C/[C@H]1C.O=C=O.O=C=O.O=C=O.O=C=O.O=C=O.O=C=O.O=C=O.NC(=O)C1=CC=C[N+]([C@@H]2O[C@H](COP(=O)([O-])OP(=O)([O-])OC[C@H]3O[C@@H](N4C=NC5=C4N=CN=C5N)[C@H](OP(=O)([O-])[O-])[C@@H]3O)[C@@H](O)[C@H]2O)=C1.NC(=O)C1=CC=C[N+]([C@@H]2O[C@H](COP(=O)([O-])OP(=O)([O-])OC[C@H]3O[C@@H](N4C=NC5=C4N=CN=C5N)[C@H](OP(=O)([O-])[O-])[C@@H]3O)[C@@H](O)[C@H]2O)=C1.NC(=O)C1=CC=C[N+]([C@@H]2O[C@H](COP(=O)([O-])OP(=O)([O-])OC[C@H]3O[C@@H](N4C=NC5=C4N=CN=C5N)[C@H](OP(=O)([O-])[O-])[C@@H]3O)[C@@H](O)[C@H]2O)=C1.NC(=O)C1=CC=C[N+]([C@@H]2O[C@H](COP(=O)([O-])OP(=O)([O-])OC[C@H]3O[C@@H](N4C=NC5=C4N=CN=C5N)[C@H](OP(=O)([O-])[O-])[C@@H]3O)[C@@H](O)[C@H]2O)=C1.NC(=O)C1=CC=C[N+]([C@@H]2O[C@H](COP(=O)([O-])OP(=O)([O-])OC[C@H]3O[C@@H](N4C=NC5=C4N=CN=C5N)[C@H](OP(=O)([O-])[O-])[C@@H]3O)[C@@H](O)[C@H]2O)=C1.CC(C)(COP(=O)([O-])OP(=O)([O-])OC[C@H]1O[C@@H](N2C=NC3=C2N=CN=C3N)[C@H](O)[C@@H]1OP(=O)([O-])[O-])[C@@H](O)C(=O)NCCC(=O)NCCS.CC(C)(COP(=O)([O-])OP(=O)([O-])OC[C@H]1O[C@@H](N2C=NC3=C2N=CN=C3N)[C@H](O)[C@@H]1OP(=O)([O-])[O-])[C@@H](O)C(=O)NCCC(=O)NCCS.CC(C)(COP(=O)([O-])OP(=O)([O-])OC[C@H]1O[C@@H](N2C=NC3=C2N=CN=C3N)[C@H](O)[C@@H]1OP(=O)([O-])[O-])[C@@H](O)C(=O)NCCC(=O)NCCS.CC(C)(COP(=O)([O-])OP(=O)([O-])OC[C@H]1O[C@@H](N2C=NC3=C2N=CN=C3N)[C@H](O)[C@@H]1OP(=O)([O-])[O-])[C@@H](O)C(=O)NCCC(=O)NCCS.CC(C)(COP(=O)([O-])OP(=O)([O-])OC[C@H]1O[C@@H](N2C=NC3=C2N=CN=C3N)[C@H](O)[C@@H]1OP(=O)([O-])[O-])[C@@H](O)C(=O)NCCC(=O)NCCS.CC(C)(COP(=O)([O-])OP(=O)([O-])OC[C@H]1O[C@@H](N2C=NC3=C2N=CN=C3N)[C@H](O)[C@@H]1OP(=O)([O-])[O-])[C@@H](O)C(=O)NCCC(=O)NCCS.CC(C)(COP(=O)([O-])OP(=O)([O-])OC[C@H]1O[C@@H](N2C=NC3=C2N=CN=C3N)[C@H](O)[C@@H]1OP(=O)([O-])[O-])[C@@H](O)C(=O)NCCC(=O)NCCS.[H]O[H].[H]O[H]
Status: approved, chemically balanced.
Cross-references: MetaCyc RXN-15105; KEGG R06459

Enzymes curated in Swiss-Prot (4 proteins, 1 organisms):
- Streptomyces venezuelae: pikAIV, Pikromycin polyketide synthase component PikAIV (Q9ZGI2; experimental; PMID:10421766, PMID:12379101, PMID:12733905, PMID:17719493); pikAIII, Pikromycin polyketide synthase component PikAIII (Q9ZGI3; experimental; PMID:10421766, PMID:24965656); pikAII, Pikromycin polyketide synthase component PikAII (Q9ZGI4; experimental; PMID:10421766, PMID:21570406); pikAI, Pikromycin polyketide synthase component PikAI (Q9ZGI5; experimental; PMID:10421766, PMID:19437523)

Literature: PMID:21570406, PMID:12379101, PMID:24965656, PMID:19437523, PMID:12733905, PMID:10421766, PMID:17719493
